Organism: Homo sapiens
Category: Drug Action

## Compounds and other labels in the diagram
Drospirenone

Pathway: Drospirenone Drug Metabolism Action Pathway (SMP0143742)